EC 3.2.1.217: exo-acting protein-alpha-N-acetylgalactosaminidase (BRENDA)

Protein:
- Enterococcus faecalis, Bombyx mori [Miyazaki 2022, Ikegaya 2021]
- EF_0551 (H7C6Z9); Enterococcus faecalis [Miyazaki 2020]

Substrates and products:
- GalNAcalpha-L-Ser is a poor substrate; Enterococcus faecalis [Miyazaki 2022]
- no activity toward 4-nitrophenyl alpha-D-glucoside, 4-nitrophenyl alpha-D-galactoside, 4-nitrophenyl alpha-N-acetyl-D-glucosamide, 4-nitrophenyl alpha-mannoside, and 4-nitrophenyl alpha-D-xyloside; Enterococcus faecalis [Miyazaki 2020]
- no activity with GlcNAc-beta-1,3-GalNAcalpha-pNP; Bombyx mori [Ikegaya 2021]
- 4-nitrophenyl alpha-N-acetyl-D-galactosaminide + H2O -> 4-nitrophenol + N-acetyl-D-galactosamine; Enterococcus faecalis, Bombyx mori [Miyazaki 2022, Miyazaki 2020, Ikegaya 2021]
- BSM + H2O -> N-acetyl-D-galactosamine + ?; Enterococcus faecalis [Miyazaki 2022]
- fetuin + H2O -> N-acetyl-D-galactosamine + ?; Enterococcus faecalis [Miyazaki 2022]
- mucin + H2O -> N-acetyl-D-galactosamine + ?; Enterococcus faecalis [Miyazaki 2022]
- Tn antigen + H2O -> N-acetyl-D-galactosamine + ? (low activity); Enterococcus faecalis [Miyazaki 2022]

KM:
- 0.0172 mM for 4-nitrophenyl alpha-N-acetyl-D-galactosaminide (mutant enzyme D508N, at pH 6.0 and 37°C); Enterococcus faecalis [Miyazaki 2022]
- 0.0232 mM for 4-nitrophenyl alpha-N-acetyl-D-galactosaminide (mutant enzyme D455N, at pH 6.0 and 37°C); Enterococcus faecalis [Miyazaki 2022]
- 0.06 mM for 4-nitrophenyl alpha-N-acetyl-D-galactosaminide (mutant enzyme Y386F, at pH 6.0 and 37°C); Enterococcus faecalis [Miyazaki 2022]
- 0.0734 mM for 4-nitrophenyl alpha-N-acetyl-D-galactosaminide (mutant enzyme D455A, at pH 6.0 and 37°C); Enterococcus faecalis [Miyazaki 2022]
- 0.0794 mM for 4-nitrophenyl alpha-N-acetyl-D-galactosaminide (mutant enzyme L492R, at pH 6.0 and 37°C); Enterococcus faecalis [Miyazaki 2022]
- 0.101 mM for 4-nitrophenyl alpha-N-acetyl-D-galactosaminide (mutant enzyme V456A, at pH 6.0 and 37°C); Enterococcus faecalis [Miyazaki 2022]
- 0.136 mM for 4-nitrophenyl alpha-N-acetyl-D-galactosaminide (truncated enzyme containing an FN3 domain but not C-terminal domains including a CBM32 domain, at pH 6.0 and 50°C); Enterococcus faecalis [Miyazaki 2020]
- 0.158 mM for 4-nitrophenyl alpha-N-acetyl-D-galactosaminide (full-length enzyme, at pH 6.0 and 50°C); Enterococcus faecalis [Miyazaki 2020]
- 0.158 mM for 4-nitrophenyl alpha-N-acetyl-D-galactosaminide (wild type enzyme, at pH 6.0 and 37°C); Enterococcus faecalis [Miyazaki 2022]
- 0.61 mM for 4-nitrophenyl alpha-N-acetyl-D-galactosaminide (at pH 7.0 and 30°C); Bombyx mori [Ikegaya 2021]
- 2.23 mM for 4-nitrophenyl alpha-N-acetyl-D-galactosaminide (mutant enzyme I542F, at pH 6.0 and 37°C); Enterococcus faecalis [Miyazaki 2022]
- 2.36 mM for 4-nitrophenyl alpha-N-acetyl-D-galactosaminide (mutant enzyme Y386A, at pH 6.0 and 37°C); Enterococcus faecalis [Miyazaki 2022]
- 3.86 mM for 4-nitrophenyl alpha-N-acetyl-D-galactosaminide (mutant enzyme W221N, at pH 6.0 and 37°C); Enterococcus faecalis [Miyazaki 2022]
- 4.44 mM for 4-nitrophenyl alpha-N-acetyl-D-galactosaminide (mutant enzyme W570A, at pH 6.0 and 37°C); Enterococcus faecalis [Miyazaki 2022]

kcat:
- 0.00231 s-1 for 4-nitrophenyl alpha-N-acetyl-D-galactosaminide (mutant enzyme D508N, at pH 6.0 and 37°C); Enterococcus faecalis [Miyazaki 2022]
- 0.00239 s-1 for 4-nitrophenyl alpha-N-acetyl-D-galactosaminide (mutant enzyme D455N, at pH 6.0 and 37°C); Enterococcus faecalis [Miyazaki 2022]
- 0.01 s-1 for 4-nitrophenyl alpha-N-acetyl-D-galactosaminide (mutant enzyme D455A, at pH 6.0 and 37°C); Enterococcus faecalis [Miyazaki 2022]
- 0.0175 s-1 for 4-nitrophenyl alpha-N-acetyl-D-galactosaminide (mutant enzyme L492R, at pH 6.0 and 37°C); Enterococcus faecalis [Miyazaki 2022]
- 0.0506 s-1 for 4-nitrophenyl alpha-N-acetyl-D-galactosaminide (mutant enzyme Y386A, at pH 6.0 and 37°C); Enterococcus faecalis [Miyazaki 2022]
- 0.0851 s-1 for 4-nitrophenyl alpha-N-acetyl-D-galactosaminide (mutant enzyme Y386F, at pH 6.0 and 37°C); Enterococcus faecalis [Miyazaki 2022]
- 1.4 s-1 for 4-nitrophenyl alpha-N-acetyl-D-galactosaminide (mutant enzyme V456A, at pH 6.0 and 37°C); Enterococcus faecalis [Miyazaki 2022]
- 2.04 s-1 for 4-nitrophenyl alpha-N-acetyl-D-galactosaminide (mutant enzyme I542F, at pH 6.0 and 37°C); Enterococcus faecalis [Miyazaki 2022]
- 2.89 s-1 for 4-nitrophenyl alpha-N-acetyl-D-galactosaminide (mutant enzyme W570A, at pH 6.0 and 37°C); Enterococcus faecalis [Miyazaki 2022]
- 3.23 s-1 for 4-nitrophenyl alpha-N-acetyl-D-galactosaminide (at pH 7.0 and 30°C); Bombyx mori [Ikegaya 2021]
- 3.79 s-1 for 4-nitrophenyl alpha-N-acetyl-D-galactosaminide (mutant enzyme W221N, at pH 6.0 and 37°C); Enterococcus faecalis [Miyazaki 2022]
- 4.45 s-1 for 4-nitrophenyl alpha-N-acetyl-D-galactosaminide (truncated enzyme containing an FN3 domain but not C-terminal domains including a CBM32 domain, at pH 6.0 and 50°C); Enterococcus faecalis [Miyazaki 2020]
- 6.54 s-1 for 4-nitrophenyl alpha-N-acetyl-D-galactosaminide (full-length enzyme, at pH 6.0 and 50°C); Enterococcus faecalis [Miyazaki 2020]
- 6.54 s-1 for 4-nitrophenyl alpha-N-acetyl-D-galactosaminide (wild type enzyme, at pH 6.0 and 37°C); Enterococcus faecalis [Miyazaki 2022]

kcat/KM:
- 0.021 mM-1 s-1 for 4-nitrophenyl alpha-N-acetyl-D-galactosaminide (mutant enzyme Y386A, at pH 6.0 and 37°C); Enterococcus faecalis [Miyazaki 2022]
- 0.1 mM-1 s-1 for 4-nitrophenyl alpha-N-acetyl-D-galactosaminide (mutant enzyme D455N, at pH 6.0 and 37°C); Enterococcus faecalis [Miyazaki 2022]
- 0.13 mM-1 s-1 for 4-nitrophenyl alpha-N-acetyl-D-galactosaminide (mutant enzyme D508N, at pH 6.0 and 37°C); Enterococcus faecalis [Miyazaki 2022]
- 0.14 mM-1 s-1 for 4-nitrophenyl alpha-N-acetyl-D-galactosaminide (mutant enzyme D455A, at pH 6.0 and 37°C); Enterococcus faecalis [Miyazaki 2022]
- 0.22 mM-1 s-1 for 4-nitrophenyl alpha-N-acetyl-D-galactosaminide (mutant enzyme L492R, at pH 6.0 and 37°C); Enterococcus faecalis [Miyazaki 2022]
- 0.65 mM-1 s-1 for 4-nitrophenyl alpha-N-acetyl-D-galactosaminide (mutant enzyme W570A, at pH 6.0 and 37°C); Enterococcus faecalis [Miyazaki 2022]
- 0.92 mM-1 s-1 for 4-nitrophenyl alpha-N-acetyl-D-galactosaminide (mutant enzyme I542F, at pH 6.0 and 37°C); Enterococcus faecalis [Miyazaki 2022]
- 1 mM-1 s-1 for 4-nitrophenyl alpha-N-acetyl-D-galactosaminide (mutant enzyme W221N, at pH 6.0 and 37°C); Enterococcus faecalis [Miyazaki 2022]
- 1.4 mM-1 s-1 for 4-nitrophenyl alpha-N-acetyl-D-galactosaminide (mutant enzyme Y386F, at pH 6.0 and 37°C); Enterococcus faecalis [Miyazaki 2022]
- 14 mM-1 s-1 for 4-nitrophenyl alpha-N-acetyl-D-galactosaminide (mutant enzyme V456A, at pH 6.0 and 37°C); Enterococcus faecalis [Miyazaki 2022]
- 33 mM-1 s-1 for 4-nitrophenyl alpha-N-acetyl-D-galactosaminide (truncated enzyme containing an FN3 domain but not C-terminal domains including a CBM32 domain, at pH 6.0 and 50°C); Enterococcus faecalis [Miyazaki 2020]
- 41 mM-1 s-1 for 4-nitrophenyl alpha-N-acetyl-D-galactosaminide (full-length enzyme, at pH 6.0 and 50°C); Enterococcus faecalis [Miyazaki 2020]
- 41 mM-1 s-1 for 4-nitrophenyl alpha-N-acetyl-D-galactosaminide (wild type enzyme, at pH 6.0 and 37°C); Enterococcus faecalis [Miyazaki 2022]
- 5.3 mM-1 s-1 for 4-nitrophenyl alpha-N-acetyl-D-galactosaminide (at pH 7.0 and 30°C); Bombyx mori [Ikegaya 2021]

Expression:
- down-regulated (the transcription of the enzyme decreases in the adult stage); Bombyx mori [Ikegaya 2021]
- up-regulated (the transcription of the enzyme increases significantly during the prepupal to pupal stage); Bombyx mori [Ikegaya 2021]

Source tissue:
- epidermis; Bombyx mori [Ikegaya 2021]
- fat body; Bombyx mori [Ikegaya 2021]
- head (lowest expression); Bombyx mori [Ikegaya 2021]
- larva; Bombyx mori [Ikegaya 2021]
- malpighian tubule; Bombyx mori [Ikegaya 2021]
- midgut; Bombyx mori [Ikegaya 2021]
- ovary; Bombyx mori [Ikegaya 2021]
- silk gland; Bombyx mori [Ikegaya 2021]
- testis (highest expression); Bombyx mori [Ikegaya 2021]

Variants:
- D455A (the mutant shows 0.34% activity compared to the wild type enzyme); Enterococcus faecalis [Miyazaki 2022]
- D455N (the mutant shows 0.24% activity compared to the wild type enzyme); Enterococcus faecalis [Miyazaki 2022]
- D508N (the mutant shows 0.32% activity compared to the wild type enzyme); Enterococcus faecalis [Miyazaki 2022]
- I542F (the mutant shows 2.2% activity compared to the wild type enzyme); Enterococcus faecalis [Miyazaki 2022]
- L492R (the mutant shows 0.54% activity compared to the wild type enzyme); Enterococcus faecalis [Miyazaki 2022]
- V456A (the mutant shows 34% activity compared to the wild type enzyme); Enterococcus faecalis [Miyazaki 2022]
- W221N (the mutant shows 2.4% activity compared to the wild type enzyme); Enterococcus faecalis [Miyazaki 2022]
- W570A (the mutant shows 1.6% activity compared to the wild type enzyme); Enterococcus faecalis [Miyazaki 2022]
- Y386A (the mutant shows 0.051% activity compared to the wild type enzyme); Enterococcus faecalis [Miyazaki 2022]
- Y386F (the mutant shows 3.4% activity compared to the wild type enzyme); Enterococcus faecalis [Miyazaki 2022]

Subunits:
- homohexamer (6 * 166000, maltose-binding protein-tagged enzyme, SDS-PAGE); Bombyx mori [Ikegaya 2021]

Molecular weight:
- 787000 Da (maltose-binding protein-tagged enzyme, gel filtration); Bombyx mori [Ikegaya 2021]

pH optimum:
- 6; Enterococcus faecalis [Miyazaki 2020]
- 6-6.5; Bombyx mori [Ikegaya 2021]

Temperature optimum:
- 45-50 °C; Bombyx mori [Ikegaya 2021]
- 50 °C; Enterococcus faecalis [Miyazaki 2020]

pH stability:
- 4-10 (the enzyme is stable (more than 90% residual activity) at pH values ranging from 4.0 to 10.0 at 4°C for 20 h); Bombyx mori [Ikegaya 2021]

Thermal stability:
- 45 °C (the enzyme remains stable up to 45°C after 30 min of incubation); Bombyx mori [Ikegaya 2021]

Crystal structure:
- apoenzyme and in complex with alpha-N-acetyl-D-galactosaminide, hanging drop vapor diffusion method, using 25% (w/v) polyethylene glycol 3350 and 200 mM ammonium citrate tribasic; Enterococcus faecalis [Miyazaki 2020]
- mutant enzymes D455A and D455N, hanging drop vapor diffusion method; Enterococcus faecalis [Miyazaki 2022]

Cloning:
- full-length enzyme and its truncated mutants are expressed in Escherichia coli BL21(DE3) cells; Bombyx mori [Ikegaya 2021]

Purification:
- amylose resin column chromatography and Ni-NTA agarose column chromatography; Bombyx mori [Ikegaya 2021]

Names used:
- exo-acting alphaGalNAcase; Bombyx mori [Ikegaya 2021]
- GH31 alpha-N-acetylgalactosaminidase; Enterococcus faecalis [Miyazaki 2022]
- GH31 alphaGalNAcase; Enterococcus faecalis [Miyazaki 2020]
- Nag31; Enterococcus faecalis, Bombyx mori [Miyazaki 2022, Ikegaya 2021]

References:
[Miyazaki 2022] Miyazaki, T.; Ikegaya, M.; Alonso-Gil, S. Structural and mechanistic insights into the substrate specificity and hydrolysis of GH31 alpha-N-acetylgalactosaminidase (2022), Biochimie, 195, 90-99 .
[Miyazaki 2020] Miyazaki, T.; Park, E. Crystal structure of the Enterococcus faecalis alpha-N-acetylgalactosaminidase, a member of the glycoside hydrolase family 31 (2020), FEBS Lett., 594, 2282-2293 .
[Ikegaya 2021] Ikegaya, M.; Miyazaki, T.; Park, E. Biochemical characterization of Bombyx mori alpha-N-acetylgalactosaminidase belonging to the glycoside hydrolase family 31 (2021), Insect Mol. Biol., 30, 367-378 .